Ca6 (MGI:MGI:1333786)
Organism: Mus musculus
Type: Gene Ontology causal activity model

Other statements:
- Ca6 (located in cytoplasm) [PMID 9858573]
- Ca6 (located in cytosol (part of ameloblast)) [PMID 24789143]
- Ca6 (located in extracellular region) [PMID 9858573]